Curated chemical-gene interactions, Comparative Toxicogenomics Database
Organism: Homo sapiens

The compound results in increased expression of mRNA:
- AKR1C2, HMOX1, MAFF (PMID 20491607)
- DNAJB4, GCLM (PMID 27965148)
- CXCL8 (PMID 21920952)

The compound results in increased expression of protein:
- CD86, ICAM1 (PMID 29540657)
- CXCL8, VEGFA (PMID 25617811)
- IL18 (PMID 23063874)

The compound binds to protein:
- ESR1, ESR2 (PMID 12495555)

The compound results in increased activity of promoter:
- AKR1C2 (PMID 21195160)

The compound results in increased secretion of protein:
- CXCL8 (PMID 20541004)

Interactions in context:
- Acetylcysteine inhibits the reaction [the compound results in increased expression of CXCL8 mRNA] (PMID 21920952)
- [[CYP1A1 protein co-treated with CYP1B1 protein co-treated with CYP2B6 protein co-treated with CYP2E1 protein co-treated with CYP3A5 protein] results in increased metabolism of geraniol] which results in increased chemical synthesis of the compound (PMID 18824010)
- [[CYP1A1 protein co-treated with CYP1B1 protein co-treated with CYP2B6 protein co-treated with CYP2E1 protein co-treated with CYP3A5 protein] results in increased metabolism of geraniol] which results in increased chemical synthesis of the compound metabolite (PMID 18824010)
- [CYP1A1 protein results in increased metabolism of geraniol] which results in increased chemical synthesis of the compound (PMID 18824010)
- the compound inhibits the reaction [CYP2B6 protein results in increased hydrolysis of Bupropion] (PMID 18611395)
- [CYP2B6 protein results in increased metabolism of geraniol] which results in increased chemical synthesis of the compound (PMID 18824010)
- the compound inhibits the reaction [CYP3A4 protein results in increased hydroxylation of Midazolam] (PMID 18385293)
- [CYP3A5 protein results in increased metabolism of geraniol] which results in increased chemical synthesis of the compound (PMID 18824010)
- the compound inhibits the reaction [Estradiol binds to ESR1 protein] (PMID 12495555)
- the compound inhibits the reaction [Estradiol binds to ESR2 protein] (PMID 12495555)
- [the compound co-treated with Ionomycin co-treated with Tetradecanoylphorbol Acetate] results in decreased expression of IFNG mRNA (PMID 29594315)
- [the compound co-treated with Ionomycin co-treated with Tetradecanoylphorbol Acetate] results in decreased expression of IL2 mRNA (PMID 29594315)

Effects on cell and tissue processes:
- the compound affects cellular component organization, in Bone and Bones, Cell Line, Tumor (PMID 35483669)
- the compound results in increased cellular response to xenobiotic stimulus, in Skin, Cells, Cultured (PMID 33301901)
- [the compound results in increased cellular response to xenobiotic stimulus] which results in increased regulation of DNA-templated transcription, in Skin, Cells, Cultured (PMID 33301901)
- the compound results in increased keratinocyte activation, in Keratinocytes, Cell Line (PMID 26796489)
- the compound results in decreased leucine catabolic process, in Foot, Skin (PMID 16699586)
- [the compound results in decreased leucine catabolic process] which results in decreased chemical synthesis of isovaleric acid, in Foot, Skin (PMID 16699586)
- the compound results in increased monocyte activation involved in immune response, in THP-1 Cells (PMID 29540657)
- the compound results in increased negative regulation of cell population proliferation, in Bone and Bones, Cell Line, Tumor (PMID 35483669)
- the compound results in increased negative regulation of retinoic acid biosynthetic process, in Bone and Bones, Cell Line, Tumor (PMID 35483669)
- the compound results in increased positive regulation of calcium ion import across plasma membrane, in Hepatocytes, Cell Line, Tumor (PMID 25513961)
- the compound results in increased positive regulation of cell death, in THP-1 Cells (PMID 29540657)
- the compound inhibits the reaction [TNF protein results in increased positive regulation of neutrophil aggregation], in Neutrophils (PMID 14668091)
- the compound results in increased positive regulation of transcription from RNA polymerase II promoter in response to oxidative stress, in Keratinocytes, Cell Line (PMID 26796489, 32335162)

Compound: citral (MeSH C007076)
